RPS27 (Homo sapiens): relations recorded in Comparative Toxicogenomics Database
This database curates links between chemicals and genes. Its gene-to-gene pairs are inferred by rule, often only because both genes are linked to the same chemical, so the cited papers may not show a direct effect.

RPS27 has its expression controlled by FGF2 [PMID 37664457]; INS [PMID 28628672]; NOG [PMID 27188386].
RPS27 has its state changed by AQP7 [PMID 11972053, 32406909]; AQP9 [PMID 11972053, 19341753, 32406909]; AS3MT [PMID 28537708, 32406909]; CTSL [PMID 23968587, 32406909]; GSTO1 [PMID 16930657, 32406909]; PNP [PMID 12928150, 19248796, 32406909]; SLCO1B1 [PMID 16479312, 32406909].
RPS27 is affected by (-)-epigallocatechin 3-gallate [PMID 31195006]; 17beta-estradiol [PMID 23019147]; 2,3,7,8-tetrachlorodibenzodioxine [PMID 22574217, 34747641]; 3-isobutyl-1-methyl-7H-xanthine [PMID 28628672]; 4,4'-sulfonyldiphenol [PMID 28628672, 34186270]; Arsenic Trioxide [PMID 25258189]; CD437 [PMID 12958071]; FR900359 [PMID 37730182]; N-methyl-4-phenylpyridinium [PMID 24810058]; Selenium [PMID 19244175]; Vitamin E [PMID 19244175]; arsenite(3-) [PMID 32406909]; benzatropine [PMID 34122009]; bis(2-ethylhexyl) phthalate [PMID 28412506]; bisphenol A [PMID 28628672, 30903817, 34186270, 37567409]; bisphenol F [PMID 28628672]; caffeine [PMID 35688186]; chloropicrin [PMID 26352163]; cisplatin [PMID 27392435]; coumarin [PMID 35688186]; dexamethasone [PMID 28628672]; dorsomorphin [PMID 27188386]; ethanol [PMID 29432896]; haloperidol [PMID 34122009]; hydralazine [PMID 17183730].
RPS27 is affected by hydrogen peroxide [PMID 21179406]; indometacin [PMID 28628672]; ivermectin [PMID 32959892]; lead(0) [PMID 28903495]; methylisothiazolinone [PMID 31629900]; methylmercury chloride [PMID 28001369, 34089799]; nickel atom [PMID 25583101]; potassium dichromate [PMID 23718831]; ribonucleotide; sodium arsenite [PMID 30528433]; sunitinib [PMID 31533062]; trichostatin A [PMID 24935251, 26272509, 27188386]; valproic acid [PMID 17183730].
RPS27 is in a complex with G3BP1.